Ortholog: cryptochrome 1
KEGG ortholog K12118
Symbol: CRY1

[Pathways]
* Circadian rhythm - plant (map04712)

[Genes in model organisms]
* Arabidopsis thaliana (thale cress): CRY1
* Oryza sativa japonica (Japanese rice): 4329738, 4336008
